# Phenolated water (JP18)
KEGG drug D06534
Also called: Phenolated water for disinfection (JP18); Phenol hydrate; Phenol water (TN); Phenolated water for disinfection (TN)

Properties:
  Formula: C6H6O. H2O
  Exact mass: 112.0524
  Mol weight: 112.1265

Efficacy:
  Disinfectant (topical)

Class:
  Neuropsychiatric agent
  DG02030  Anesthetics
  DG01675  Local anesthetic

Classification:
  Anatomical Therapeutic Chemical (ATC) classification > C CARDIOVASCULAR SYSTEM > C05 VASOPROTECTIVES > C05B ANTIVARICOSE THERAPY > C05BB Sclerosing agents for local injection > C05BB05 Phenol
  Anatomical Therapeutic Chemical (ATC) classification > D DERMATOLOGICALS > D08 ANTISEPTICS AND DISINFECTANTS > D08A ANTISEPTICS AND DISINFECTANTS > D08AE Phenol and derivatives > D08AE03 Phenol
  Anatomical Therapeutic Chemical (ATC) classification > N NERVOUS SYSTEM > N01 ANESTHETICS > N01B ANESTHETICS, LOCAL > N01BX Other local anesthetics > N01BX03 Phenol
  Anatomical Therapeutic Chemical (ATC) classification > R RESPIRATORY SYSTEM > R02 THROAT PREPARATIONS > R02A THROAT PREPARATIONS > R02AA Antiseptics > R02AA19 Phenol
  Therapeutic category of drugs in Japan > 2  Agents affecting individual organs > 26  Epidermides > 261  Antimicrobial agents > 2619  Others
  Drug groups > Neuropsychiatric agent > DG02030  Anesthetics > DG01675  Local anesthetic > DG00301  Phenol
  Drugs listed in the Japanese Pharmacopoeia > Chemicals

Comment:
  Volume percent 1.8-2.3 of Phenol is contained in the Phenolated water.
  Volume percent 2.8-3.3 of Phenol is contained in the phenolated water for disinfection.
  Therapeutic category: 2619
  ATC code: C05BB05 D08AE03 N01BX03 R02AA19
  Chemical structure group: DG00301
  Product (DG00301): D00033<JP> D06534<JP>

Cross-references:
  PubChem: 47208190
  LigandBox: D06534
